15-deoxyprostaglandin J2
Bos taurus, Comparative Toxicogenomics Database, MeSH C477819

15-deoxyprostaglandin J2 results in increased expression of protein:
- HMOX1 (PMID 16243536)
